Regulon: L10_leader regulon
Species: Cyanothece sp. PCC 7425
Database: RegPrecise 3
Biological process: Ribosome biogenesis
Regulator family: RF00557
Regulog: L10_leader - Cyanobacteria
Regulator type: RNA regulatory element
Size: 2 genes in 1 operons
Method: comparative genomics reconstruction; positions are relative to the first gene's start codon

Regulated operons:
- rplJ-rplL. Element: ACACAACTGAATCAA... at -200 (score 61.6). Genes: rplJ (Cyan7425_4011): 50S ribosomal protein L10; rplL (Cyan7425_4010): ribosomal protein L7/L12.
